SPIN1: innate immunity interactions
Curated in InnateDB. Organism: Homo sapiens.

GRK5 physically associates with SPIN1 (physical association). pull down, epithelial cell, breast adenocarcinoma cell line, PMID 22952844